Acetyl-CoA biosynthesis in Dichelobacter nodosus (strain VCS1703A)

Class: Metabolic intermediate biosynthesis

Sub-pathway: acetyl-CoA from acetate
Step 1 of 2: Acetate kinase, gene ackA (DNO_0447), UniProt A5EVU0, EC 2.7.2.1
  acetate + ATP = acetyl phosphate + ADP [RHEA:11352]
  Cofactors: Mg(2+), Mn(2+)
  Location: Cytoplasm
  Evidence for the pathway: by sequence model
